MNXR196888: reaction in the MetaNetX namespace

Reaction: brevianamide F (MNXM1100339) + 2 H(+) (MNXM1) + 2 ADP (MNXM40333) + 2 phosphate (MNXM9) = L-proline (MNXM114) + 2 ATP (MNXM3) + L-tryptophan (MNXM741553)
Mass and charge balanced.
Compounds:
- brevianamide F (MNXM1100339; chebi:64530), C16H17N3O2, charge 0, SMILES O=C1N[C@@H](CC2=CNC3=C2C=CC=C3)C(=O)N2CCC[C@@H]12
- H(+) (MNXM1; mnx:PROTON), H, charge 1, SMILES [H+]
- ADP (MNXM40333; chebi:456216), C10H12N5O10P2, charge -3, SMILES NC1=NC=NC2=C1N=CN2[C@@H]1O[C@H](COP(=O)([O-])OP(=O)([O-])[O-])[C@@H](O)[C@H]1O
- phosphate (MNXM9; chebi:43474), HO4P, charge -2, SMILES [H]OP(=O)([O-])[O-]
- L-proline (MNXM114; chebi:60039), C5H9NO2, charge 0, SMILES O=C([O-])[C@@H]1CCC[NH2+]1
- ATP (MNXM3; chebi:30616), C10H12N5O13P3, charge -4, SMILES NC1=NC=NC2=C1N=CN2[C@@H]1O[C@H](COP(=O)([O-])OP(=O)([O-])OP(=O)([O-])[O-])[C@@H](O)[C@H]1O
- L-tryptophan (MNXM741553; chebi:57912), C11H12N2O2, charge 0, SMILES [NH3+][C@@H](CC1=CNC2=C1C=CC=C2)C(=O)[O-]

The same reaction in each source database:
- ModelSEED rxn46398: 2 ATP + L-Tryptophan + L-Proline = 2 ADP + 2 Phosphate + 2 H+ + Brevianamide F
